MNXR192018: Phosphoglucomutase

Reaction: D-glucose 6-phosphate (MNXM1364111) = D-glucopyranose 1-phosphate (MNXM1364212)
Mass and charge balanced.
Compounds:
- D-glucose 6-phosphate (MNXM1364111; chebi:61548), C6H11O9P, charge -2, SMILES O=P([O-])([O-])OC[C@H]1OC(O)[C@H](O)[C@@H](O)[C@@H]1O
- D-glucopyranose 1-phosphate (MNXM1364212; chebi:57629), C6H11O9P, charge -2, SMILES O=P([O-])([O-])OC1O[C@H](CO)[C@@H](O)[C@H](O)[C@H]1O
EC numbers: 5.4.2.2 (phosphoglucomutase (alpha-D-glucose-1,6-bisphosphate-dependent)); 5.4.2.5 (phosphoglucomutase (glucose-cofactor)); 5.4.2.8 (phosphomannomutase)

The same reaction in each source database:
- BiGG PGMT (Phosphoglucomutase): D-Glucose 6-phosphate = D-Glucose 1-phosphate
- BiGG PGM_h (Phosphoglucomutase, chloroplast): D-Glucose 6-phosphate = D-Glucose 1-phosphate
- SABIO-RK 12817: Glucose 1-phosphate = Glucose 6-phosphate
- SABIO-RK 7674: D-Glucose 1-phosphate = D-Glucose 6-phosphate
- VMH PGMT: D-Glucose 1-phosphate => D-Glucose 6-phosphate
